HSPB8 (Homo sapiens): relations recorded in Comparative Toxicogenomics Database
Gene-to-gene relations here were derived automatically, often by joining two papers through a shared chemical. They need not mean that one gene acts on the other.

HSPB8 has its expression controlled by AHR [PMID 22071320]; EGF [PMID 24758408]; ESR2 [PMID 19059307]; NOG [PMID 27188386]; NRIP1 [PMID 22071320].
HSPB8 has its state changed by ADIPOQ [PMID 19081562, 22071320, 31614463]; AHR [PMID 22071320]; AKR1C3 [PMID 19010312, 20036328, 22071320, 31614463]; BMP15 [PMID 22071320, 22366471, 31614463]; BMP2 [PMID 22071320, 23313114, 31614463]; CGA [PMID 19501113, 20378682, 22071320, 22451503, 31614463]; CGB3 [PMID 8263139, 18191855, 19368227, 20130263, 22071320, 22429990 and 3 more]; CGB5 [PMID 8263139, 18191855, 19368227, 20130263, 22071320, 22429990 and 3 more]; CGB8 [PMID 8263139, 18191855, 19368227, 20130263, 22071320, 22429990 and 3 more]; COMT [PMID 15288375, 22071320, 31614463]; CYP19A1 [PMID 9435150, 16024248, 16030167, 16054388, 16569475, 21259292 and 5 more]; CYP1A1 [PMID 22071320, 31374317, 31614463]; CYP2C19 [PMID 9714305, 22071320, 31614463]; ESR1 [PMID 16061840, 22071320, 31614463]; ESRRA [PMID 20351196, 22071320, 31614463]; FGF8 [PMID 22071320, 31614463]; FGF9 [PMID 22071320, 22798350, 31614463]; FSHB [PMID 8263139, 17028438, 18535249, 19081562, 19501113, 22067323 and 13 more]; GDF9 [PMID 22071320, 22366471, 31614463]; HSD17B1 [PMID 16054388, 18855374, 22071320, 31614463]; HSD17B12 [PMID 16166196, 17280614, 17641292, 22071320, 31614463]; HSD17B2 [PMID 16054388, 22071320, 31614463]; HSD17B4 [PMID 16054388, 22071320, 31614463]; HSD17B7 [PMID 16054388, 22071320, 31614463]; IGF1 [PMID 17656051, 19081562, 21239528, 21315524, 22071320, 22798350 and 3 more].
HSPB8 has its state changed by IGF2 [PMID 22071320, 24055520, 31614463]; LHB [PMID 8263139, 19394185, 22071320, 23433069, 31614463]; NAMPT [PMID 22071320, 23315983, 31614463]; PRL [PMID 2943108, 12650681, 22071320, 31614463]; SULT1E1 [PMID 22071320, 31614463]; TGFB1 [PMID 18635743, 22071320, 31614463]; TNF [PMID 16030167, 22071320, 31614463].
HSPB8 is affected by 17beta-estradiol [PMID 19619570, 20106945, 20404318, 20660070, 21185374, 22071320 and 4 more]; 2,3,7,8-tetrachlorodibenzodioxine [PMID 16443690, 19619570, 19770486, 20106945, 21296121, 21632981 and 5 more]; 4-hydroxyphenyl retinamide [PMID 16671099]; 5-aza-2'-deoxycytidine [PMID 23300844]; 5-fluorouracil [PMID 16557594]; Arsenic [PMID 32525701]; Arsenic Trioxide [PMID 26705709]; Butylparaben [PMID 23524099]; CGP 52608 [PMID 28238834]; CH-223191 [PMID 29704546]; Copper [PMID 20971185, 24690739, 25167922]; LY294002 [PMID 21233418]; Lactic Acid [PMID 30851411]; Licochalcone B [PMID 33647349]; N(alpha)-methyl-L-tryptophan [PMID 31054353]; Silver [PMID 26014281, 28959546]; Zinc deficiency [PMID 18593933]; afimoxifene [PMID 21233418]; aflatoxin B1 [PMID 20106945, 22100608, 27153756]; antimonite [PMID 32076005]; antimycin A [PMID 33512557]; aristolochic acid A [PMID 33212167]; benzo[a]pyrene [PMID 20106945, 21569818, 21632981, 22228805, 32234424]; beta-naphthoflavone [PMID 19737606]; bis(2-ethylhexyl) phthalate [PMID 21318169, 31163220].
HSPB8 is affected by bisphenol A [PMID 23524099, 27685785, 30951980, 32156529, 33221593, 33670352 and 1 more]; cadmium atom [PMID 21120746]; calcitriol [PMID 21592394, 26485663]; carbamazepine [PMID 25979313]; chenodeoxycholic acid [PMID 32152650]; cisplatin [PMID 23300844]; copper(II) oxide [PMID 22077320]; copper(II) sulfate [PMID 19549813]; crocidolite asbestos [PMID 18687144, 25351596]; cyclosporin A [PMID 20106945, 25562108, 32152650]; deoxycholic acid [PMID 32152650]; disulfiram [PMID 24690739]; dorsomorphin [PMID 27188386]; doxorubicin [PMID 29803840]; entinostat [PMID 26272509, 27188386]; estrogen [PMID 21233418]; genistein [PMID 23524099]; glycochenodeoxycholic acid [PMID 32152650]; glycocholic acid [PMID 32152650]; glycodeoxycholic acid [PMID 32152650]; iron dichloride [PMID 35984750]; mercury dibromide [PMID 27188386]; methotrexate [PMID 17379860]; methylarsonous acid [PMID 22108045]; methylisothiazolinone [PMID 31629900].
HSPB8 is affected by methylmercury chloride [PMID 23103053, 28001369]; nickel sulfate [PMID 22714537]; organoselenium compound [PMID 25167922]; paracetamol [PMID 29067470]; pentanal [PMID 26079696]; phenylmercury acetate [PMID 26272509, 27188386]; progesterone [PMID 20660070]; propanal [PMID 26079696]; raloxifene hydrochloride [PMID 19059307, 21185374]; rotenone [PMID 23186747, 29955902]; silicon dioxide [PMID 25351596, 25895662]; sirolimus [PMID 21233418]; sodium dodecyl sulfate [PMID 31734321]; tamoxifen [PMID 19059307]; testosterone [PMID 21592394]; tunicamycin [PMID 29453283]; urethane [PMID 28818685]; valproic acid [PMID 15901671, 23179753, 26272509, 27188386, 28001369, 29154799]; zoledronic acid [PMID 24714768].
HSPB8 is in a complex with AHR; ARNT; ESR1; NRIP1; RORA.